# NLK
Organism: Homo sapiens
Modification: phosphorylation
Protein name: Serine/threonine-protein kinase NLK

Substrates and sites (the sources may list a subunit or partner of the modifying enzyme):
- BCL2: Thr69 [HPRD, PhosphoSite, phosphoELM]; Ser70 [HPRD, PhosphoSite, phosphoELM]; Ser87 [HPRD, PhosphoSite, phosphoELM]
- CCNB1: Ser126 [HPRD, PhosphoSite, phosphoELM]; Ser128 [HPRD, PhosphoSite, phosphoELM]
- CDKN1A: Thr57 [HPRD, PhosphoSite, phosphoELM]; Ser130 [HPRD, PhosphoSite, phosphoELM]
- CEBPB: Thr235 [HPRD, PhosphoSite, phosphoELM]
- CEBPE: Thr74 [PhosphoSite, phosphoELM]
- ESR1: Ser104 [PhosphoSite]; Ser106 [PhosphoSite]; Ser118 [HPRD, PhosphoSite, phosphoELM]; Ser167 [PhosphoSite]; Thr311 [HPRD, PhosphoSite, phosphoELM]
- ETS1: Thr82 [HPRD, PhosphoSite, phosphoELM]
- FOS: Ser374 [HPRD, PhosphoSite, phosphoELM]
- FOXO1: Ser329 [HPRD, PhosphoSite, SIGNOR, Sparser, phosphoELM; PMID 33976536, 20061393]
- GRK2: Ser670 [HPRD, PhosphoSite, phosphoELM]
- H3C3: Ser29 [HPRD, phosphoELM]
- HSF1: Ser307 [HPRD, PhosphoSite, phosphoELM]
- LCK: Ser59 [HPRD, PhosphoSite, phosphoELM]
- LEF1: Ser132 [PhosphoNetworks, PhosphoSite]; Thr155 [HPRD, KEA, PhosphoNetworks, PhosphoSite, Reactome, SIGNOR, Sparser, phosphoELM; PMID 12556497, 24816797, 33291655]; Ser166 [HPRD, KEA, PhosphoNetworks, PhosphoSite, Reactome, SIGNOR, Sparser, phosphoELM; PMID 12556497, 33291655]; Ser200 [PhosphoSite]; Thr265 [PhosphoSite]
- LIFR: Ser1044 [HPRD, PhosphoSite, phosphoELM]
- MAPK6: Ser189 [HPRD, PhosphoSite, phosphoELM]
- MAPKAPK2: Thr25 [HPRD, PhosphoSite, phosphoELM]; Thr222 [HPRD, PhosphoSite, phosphoELM]; Ser272 [HPRD, PhosphoSite, phosphoELM]; Thr334 [HPRD, PhosphoSite, phosphoELM]
- MEF2A: Thr312 [dbPTM; PMID 10330143, 10849446, 12586839, 17785444, 9858528]
- MEF2C: Ser397 [HPRD, phosphoELM]
- MYB: Ser653 [HPRD, PhosphoSite, phosphoELM]
- MYLK: Ser16 [phosphoELM]
- NCOA3: Thr24 [PhosphoSite]; Ser505 [PhosphoSite]; Ser543 [PhosphoSite]; Ser857 [PhosphoSite]; Ser860 [PhosphoSite]; Ser867 [PhosphoSite]
- NR3C1: Ser226 [HPRD, PhosphoSite, phosphoELM]
- PLA2G4A: Ser505 [HPRD, PhosphoSite, phosphoELM]
- PPARA: Ser12 [HPRD, PhosphoSite, phosphoELM]; Ser21 [HPRD, PhosphoSite, phosphoELM]
- RCAN1: Ser167 [HPRD, PhosphoSite, phosphoELM]
- RPS6KA1: Thr368 [HPRD, PhosphoSite, phosphoELM]; Ser372 [HPRD, PhosphoSite, phosphoELM]
- RPTOR: Ser863 [PhosphoSite, REACH, RLIMS-P, SIGNOR, Sparser; PMID 26588989, 32854217]
- RXRA: Thr82 [HPRD, PhosphoSite, phosphoELM]; Ser260 [HPRD, PhosphoSite, phosphoELM]
- SMAD2: Ser250 [PhosphoSite]
- SMAD3: Ser208 [PhosphoSite, Sparser; PMID 33676893]
- SMAD4: Thr9 [PhosphoSite]; Ser138 [PhosphoSite, RLIMS-P; PMID 19690946]
- SNTA1: Ser193 [HPRD, PhosphoSite, phosphoELM]; Ser201 [HPRD, PhosphoSite, phosphoELM]
- STAT3: Ser727 [SIGNOR; PMID 17563747]
- STMN1: Ser25 [HPRD, PhosphoSite, phosphoELM]; Ser38 [HPRD, PhosphoSite, phosphoELM]
- STMN2: Ser62 [HPRD, PhosphoSite, phosphoELM]; Ser73 [HPRD, PhosphoSite, phosphoELM]
- TCF3: Thr355 [HPRD, PhosphoSite, phosphoELM]
- TCF7L2: Thr201 [PhosphoSite, Reactome, SIGNOR; PMID 12556497]; Thr212 [PhosphoSite, Reactome, SIGNOR; PMID 12556497]
- TP53: Thr55 [HPRD, PhosphoSite, phosphoELM]
- YAP1: Ser128 [PhosphoSite, REACH, RLIMS-P, SIGNOR, Sparser; PMID 27979971, 27979972, 28891248, 29397869, 29535383, 29577047, 31792379, 31835537, 33869224]